Lipidic and polymeric cGAS‐STING pathway agonist delivery systems for cancer immunotherapy
Emerging cGAS‐STING Agonist‐Based Nanotherapeutics: Mechanistic Insights and Applications in Cancer Combination Therapy. Zhaomeng Wang, et al. Adv Sci (Weinh). 2025 Sep;12(36). PMC12463035, F4

Lipidic and polymeric cGAS‐STING pathway agonist delivery systems for cancer immunotherapy. A) Formulation of CDNs and metal ions for enhanced STING activation. The CMP is composed of CDNs, Mn2+, phospholipid‐(histidine)11 (DOPE‐H11), and a PEG‐lipid layer (DOPC:cholesterol:DSPE‐PEG5000). Mn2+ potentiates the IFN‐I activities of STING agonists. Mn2+ and CDNs self‐assemble into a coordination polymer. The CDN‐Mn2+ coordination polymer is coated with DOPE‐H11 through Mn‐histidine coordination to form CDN‐Mn@DOPE, followed by PEGylation with a PEG‐lipid layer, resulting in the formation of the CMPs. Reproduced with permission.[ 38 ] Copyright 2021, Springer Nature. B) Formulation strategy and preparation of ZnCDA for STING activation. Reproduced with permission.[ 30a ] Copyright 2022, Springer Nature. C) Design of nanoparticles for STING agonist delivery. left, Chemical structures of the parent CDN STING agonist (1), CDN prodrug (2), diacyl lipid (3), and CDN‐PEG‐lipid (4). right, Schematic of LND containing high melting temperature phospholipids, PEG5000‐lipids, and CDN‐PEG‐lipid. Adapted with permission.[ 39 ] Copyright 2022, Springer Nature. D) Schematic of the chemical structure, formulation preparation, and intracellular delivery mechanism of STING‐NPs. Reproduced with permission. [ 40 ] Copyright 2019, Springer Nature
